# HMP-P synthase (HMP-PP phosphatase, cof, UniProt P46891)

Organism: Escherichia coli K-12
EC: 3.6.1.-

## Function
Involved in catalytic activity. Catalyzes the hydrolysis of 4-amino-2-methyl-5- hydroxymethylpyrimidine pyrophosphate (HMP-PP) to 4-amino-2- methyl-5-hydroxymethylpyrimidine phosphate (HMP-P). Can also hydrolyze other substrates such as MeO-HMP-PP and CF(3)-HMP-PP.

## Reactions catalysed
Pyridoxal 5'-phosphate => 4-amino-2-methyl-5-diphosphomethylpyrimidine